Adenosine Triphosphate
Cavia porcellus, Comparative Toxicogenomics Database, MeSH D000255

Interactions in context:
- Benzbromarone inhibits the reaction [[KNG1 protein results in increased activity of BDKRB2 protein] which results in increased secretion of Adenosine Triphosphate] (PMID 20135098)
- icatibant inhibits the reaction [[KNG1 protein results in increased activity of BDKRB2 protein] which results in increased secretion of Adenosine Triphosphate] (PMID 20135098)
- Indomethacin inhibits the reaction [[KNG1 protein results in increased activity of BDKRB2 protein] which results in increased secretion of Adenosine Triphosphate] (PMID 20135098)
- [KNG1 protein results in increased activity of BDKRB2 protein] which results in increased secretion of Adenosine Triphosphate (PMID 20135098)
- verlukast inhibits the reaction [[KNG1 protein results in increased activity of BDKRB2 protein] which results in increased secretion of Adenosine Triphosphate] (PMID 20135098)
- Caffeine promotes the reaction [RYR2 protein results in increased secretion of Adenosine Triphosphate] (PMID 18446524)
- 1,2-bis(2-aminophenoxy)ethane N,N,N',N'-tetraacetic acid acetoxymethyl ester inhibits the reaction [TAC1 protein results in increased secretion of Adenosine Triphosphate] (PMID 20736509)
- 1-(6-((3-methoxyestra-1,3,5(10)-trien-17-yl)amino)hexyl)-1H-pyrrole-2,5-dione inhibits the reaction [TAC1 protein results in increased secretion of Adenosine Triphosphate] (PMID 20736509)
- 2-aminoethoxydiphenyl borate inhibits the reaction [TAC1 protein results in increased secretion of Adenosine Triphosphate] (PMID 20736509)
- Benzbromarone inhibits the reaction [TAC1 protein results in increased secretion of Adenosine Triphosphate] (PMID 20736509)
- cyclo(Gln-Trp-Phe-Gly-Leu-Met) inhibits the reaction [TAC1 protein results in increased secretion of Adenosine Triphosphate] (PMID 20736509)
- Indomethacin inhibits the reaction [TAC1 protein results in increased secretion of Adenosine Triphosphate] (PMID 20736509)
- Staurosporine inhibits the reaction [TAC1 protein results in increased secretion of Adenosine Triphosphate] (PMID 20736509)
- TAC1 protein results in increased secretion of Adenosine Triphosphate (PMID 20736509)
- Thapsigargin inhibits the reaction [TAC1 protein results in increased secretion of Adenosine Triphosphate] (PMID 20736509)
- verlukast inhibits the reaction [TAC1 protein results in increased secretion of Adenosine Triphosphate] (PMID 20736509)
- W 7 inhibits the reaction [TAC1 protein results in increased secretion of Adenosine Triphosphate] (PMID 20736509)
